intercellular adhesion molecule 5
KEGG ortholog K06769
Symbol: ICAM5, TLCN

Genes in model organisms
Homo sapiens (human): ICAM5
